UBE3A (ubiquitin protein ligase E3A)
Homo sapiens, PhosphoSitePlus regulatory sites

Protein type: EC 6.3.2.-; EC 6.3.2.19; Ligase; Nuclear receptor co-regulator; Transcription, coactivator/corepressor; UBIQUITIN LIGASE; Ubiquitin conjugating system; Ubiquitin ligase
UniProt: Q05086-2

Modified sites with a known effect (3):
- S218 phosphorylation: SSRIGDSsQGDNNLQ | function: molecular association, regulation | process: cell cycle regulation | protein binding: MASTL (disrupted) | PMID 37672026
- T485 phosphorylation: MYSERRItVLYSLVQ | function: protein stabilization; molecular association, regulation; intracellular localization; enzymatic activity, inhibited | process: cytoskeletal reorganization; transcription, altered | protein binding: RAD23A (disrupted); 14-3-3 gamma (induced) | PMID 26255772; 28559284; 28835500
- Y636 phosphorylation: GDSHPVLyQSLKDLL | domain HECT | function: protein stabilization; enzymatic activity, inhibited; protein conformation | note: oligomerization of UBE3A, Abl protects p53 from HPV-E6?E6AP complex-mediated degradation by phosphorylating E6AP | PMID 23581475
